EC 5.1.1.1: alanine racemase (BRENDA) (part 3 of 8)
Reaction: L-alanine = D-alanine
Function in Escherichia coli: metabolism (important for cell wall biosynthesis) [Jamindar 2010]; metabolism (important for peptidoglycan biosynthesis) [Priyadarshi 2009]; evolution (alanine racemase is a fold type III pyridoxal 5'-phosphate-dependent amino acid racemase enzyme) [Azam 2016]; physiological function (D-alanine, produced by the action of alanine racemase on L-alanine, is important to both Gram-positive and Gram-negative bacteria, since it is required for the synthesis of the peptidoglycan in the cell wall) [Azam 2016]; evolution (several bacteria with reduced genomes lack alr, encoding alanine racemase, but contain metC encoding cystathionine beta-lyase (CBL, EC 4.4.1.13), which, in these organisms, is a multifunctional CBL/ALR. CBL activity is no longer required in these bacteria. Primordial-like enzymes may be an essential part of the adaptive strategy associated with streamlining) [Ferla 2017]; metabolism (several bacteria with reduced genomes lack alr, encoding alanine racemase, but contain metC encoding cystathionine beta-lyase (CBL, EC 4.4.1.13), which, in these organisms, is a multifunctional CBL/ALR. CBL activity is no longer required in these bacteria) [Ferla 2017]; comparisons of structure and function of CBL and ALR, overview [Ferla 2017]
Variants in Escherichia coli: DNA shuffling of enzyme genes from Salmonella typhimurium and Escherichia coli selecting clones that exhibit higher catalytic activity toward alanine as well as serine. Specific activities of selected clones were increased up to three times more than of wild types. One mutant achieves posttranslationally a high protein level [Ju 2005a]; D164A (alanine racemase Alr from Escherichia coli with single point mutation from D to A at position 164) [Wu 2008]; D164K (alanine racemase Alr from Escherichia coli with single point mutation from D to K at position 164) [Wu 2008]; E165A (alanine racemase Alr from Escherichia coli with single point mutation from E to A at position 165) [Wu 2008]; E165K (alanine racemase Alr from Escherichia coli with single point mutation from E to K at position 165) [Wu 2008]; E221A (alanine racemase Alr from Escherichia coli with single point mutation from E to A at position 221) [Wu 2008]; E221K (alanine racemase Alr from Escherichia coli with single point mutation from E to K at position 221) [Wu 2008]; E221P (alanine racemase Alr from Escherichia coli with single point mutation from E to P at position 221) [Wu 2008]; P219A (alanine racemase Alr from Escherichia coli with single point mutation from P to A at position 219) [Wu 2008]
Subunits in Escherichia coli: dimer (2 * 39900, calculated, 2 * 42000, SDs-PAGE) [Noda 2004a]; dimer (4 EcAlr monomers form 2 identical dimers, crystallography) [Wu 2008]; homodimer (2 * 40000, SDS-PAGE) [Ju 2011]; homodimer (2 * 39152, calculated from amino acid sequence) [Ju 2011]; dimer (the Escherichia coli ALR dimer (PDB entry 2RJG) adopts a fold type III) [Ferla 2017]; tetramer (the Escherichia coli CBL tetramer (PDB entry 1CL1) adopts fold type I) [Ferla 2017]
Molecular weight in Escherichia coli: 39900 Da (2 * 39900, calculated, 2 * 42000, SDs-PAGE) [Noda 2004a]; 42000 Da (2 * 39900, calculated, 2 * 42000, SDs-PAGE) [Noda 2004a]; 80000 Da (gel filtration) [Noda 2004a, Ju 2011]; 39152 Da (2 * 39152, calculated from amino acid sequence) [Ju 2011]; 40000 Da (2 * 40000, SDS-PAGE) [Ju 2011]
Cloning in Escherichia coli: Escherichia coli strain BL21 (DE3) was transformed with pET28aAlr (1 wild-type and 8 single point mutants) [Wu 2008]; expressed in Escherichia coli BL21(DE3) cells [Ju 2011]; gene metC, phylogenetic analysis. The recombinant enzyme EcCBL is overexpressed in a metC-deficient DELTAmetC Escherichia coli mutant strain and can complement it partially [Ferla 2017]
Purification in Escherichia coli: recombinant protein [Noda 2004a]
Application in Escherichia coli: drug development (Alr is a target for the development of antibacterial drugs) [Azam 2016]
Names used in Escherichia coli: DadB [Yoshimura 2008]; EcAlr [Wu 2008]; alanine racemase [Jamindar 2010, Priyadarshi 2009]; AlaR [Priyadarshi 2009]; ALR [Ju 2011, Azam 2016, Ferla 2017]; CBL/ALR [Ferla 2017]; cystathionine beta-lyase [Ferla 2017]; EcCBL [Ferla 2017]; MetC [Ferla 2017]; see also EC 4.4.1.13 [Ferla 2017]

Protein in Salmonella enterica subsp. enterica serovar Typhimurium: encoded by alr and dadB gene [Walsh 1989]; studied in [Wasserman 1983, Wasserman 1984, Tanizawa 1988, Faraci 1989, Yoshimura 1992, Galaktos 1987, Ju 2005a, Yoshimura 2008, Ju 2011, Azam 2016]; overproducing strain [Esaki 1986]; encoded by the dadB and alr gene [Faraci 1988]
Natural substrates and products in Salmonella enterica subsp. enterica serovar Typhimurium: alr racemase is constitutive and serves an anabolic function, dadB encoded enzyme is inducible and required for cell growth on L-Ala [Walsh 1989, Yoshimura 1992]; two nonhomologous alanine racemase genes, one of which is associated with the catabolic function and the other of which presumably represents the biosynthetic function [Wasserman 1983]; L-Ala -> ? (enzyme provides D-Ala as an essential building block for biosynthesis of the peptidoglycan layer of the cell wall) [Faraci 1988, Faraci 1989]; L-alanine -> D-alanine [Yoshimura 2008]; L-alanine <=> D-alanine [Azam 2016]
Substrates and products in Salmonella enterica subsp. enterica serovar Typhimurium: L-Ala -> D-Ala [Walsh 1989, Wasserman 1983, Wasserman 1984, Esaki 1986, Tanizawa 1988, Faraci 1988, Faraci 1989, Yoshimura 1992, Galaktos 1987]; D-alanine <=> L-alanine [Ju 2011]; L-alanine <=> D-alanine [Ju 2011]
Cofactors in Salmonella enterica subsp. enterica serovar Typhimurium: pyridoxal 5'-phosphate (1 mol of pyridoxal 5'-phosphate is bound per subunit) [Wasserman 1984]; pyridoxal 5'-phosphate (the sequence of 10 amino acid residues around the Lys residue, to which pyridoxal 5'-phosphate is bound, is identical with that of the dadB racemase) [Esaki 1986]; pyridoxal 5'-phosphate (Km: 0.000033 mM) [Esaki 1986]; pyridoxal 5'-phosphate (contains one mol of pyridoxal 5'-phosphate per mol of enzyme) [Esaki 1986]; pyridoxal 5'-phosphate (pyridoxal 5'-phosphate dependent enzyme) [Faraci 1988, Yoshimura 1992]; pyridoxal 5'-phosphate (pyridoxal 5'-phosphate binds to Lys of the enzyme protein and forms an aldimine Schiff base. The alpha-proton of the substrate is then abstracted, and the pyridoxal 5'-phosphate carbanion is generated) [Yoshimura 1992]; pyridoxal 5'-phosphate (stabilizes anionic intermediate after abstraction of alpha-hydrogen of the substrate amino acid by forming a quinoid intermediate) [Yoshimura 2008]; pyridoxal 5'-phosphate [Ju 2011]; pyridoxal 5'-phosphate (PLP, dependent on) [Azam 2016]
Inhibitors (-) in Salmonella enterica subsp. enterica serovar Typhimurium: D-beta-fluoroalanine [Esaki 1986]; D-Chloroalanine [Esaki 1986]; D-O-acetylserine [Esaki 1986]; L-beta-chloroalanine [Esaki 1986]; L-chloroalanine [Esaki 1986]; beta,beta,beta-trifluoroalanine (nucleophilic attack of Lys38 on the electrophilic beta-difluoro-alpha,beta-unsaturated imine) [Faraci 1989]; (2S)-1-oxo-1-([(1R)-1-phosphonoethyl]amino)propan-2-yl L-methioninate [Azam 2016]; alafosfalin [Azam 2016]; chlorovinylglycine [Azam 2016]; D-cycloserine [Azam 2016]; L-leucyl-N-[(1R)-1-phosphonoethyl]-L-alaninamide [Azam 2016]; N2-(2-aminodecanoyl)-N-[(1R)-1-phosphonoethyl]-L-alaninamide [Azam 2016]; O-carbamoyl-D-serine [Azam 2016]
KM in Salmonella enterica subsp. enterica serovar Typhimurium: 2.1 mM for D-Ala [Wasserman 1984]; 8.2 mM for L-Ala [Wasserman 1984]; 2 mM for D-Ala [Esaki 1986]; 2.7 mM for L-Ala [Esaki 1986, Faraci 1988]; 0.5 mM for D-Ala (alr gene encoded) [Faraci 1988]; 1.7 mM for L-Ala (alr gene encoded) [Faraci 1988]; 2.2 mM for D-Ala (D-Ala, dadB encoded enzyme) [Faraci 1988]; 11 mM for L-Ala (dadB gene encoded) [Faraci 1988]; 6.1 mM for D-alanine (in 50 mM potassium phosphate buffer pH 7.4, at 30°C) [Ju 2011]; 9.3 mM for L-alanine (in 50 mM potassium phosphate buffer pH 7.4, at 30°C) [Ju 2011]
kcat in Salmonella enterica subsp. enterica serovar Typhimurium: 1.6 s-1 for D-Ala (dadB encoded enzyme) [Faraci 1988]; 2.6 s-1 for D-Ala (alr encoded enzyme) [Faraci 1988]; 7.3 s-1 for L-Ala (dadB encoded enzyme) [Faraci 1988]; 9.7 s-1 for L-Ala (alr encoded enzyme) [Faraci 1988]
Specific activity in Salmonella enterica subsp. enterica serovar Typhimurium: 910 µmol/min/mg [Wasserman 1984]; 22 µmol/min/mg [Esaki 1986]
Function in Salmonella enterica subsp. enterica serovar Typhimurium: evolution (alanine racemase is a fold type III pyridoxal 5'-phosphate-dependent amino acid racemase enzyme) [Azam 2016]
Variants in Salmonella enterica subsp. enterica serovar Typhimurium: double mutant for the alr encoded enzyme and the dad B encoded enzyme display a phenotype of requirement for exogenous D-Ala for growth [Walsh 1989, Yoshimura 1992]; DNA shuffling of enzyme genes from Salmonella typhimurium and Escherichia coli selecting clones that exhibit higher catalytic activity toward alanine as well as serine. Specific activities of selected clones were increased up to three times more than of wild types. One mutant achieves posttranslationally a high protein level [Ju 2005a]
Subunits in Salmonella enterica subsp. enterica serovar Typhimurium: monomer [Walsh 1989]; monomer (1 * 39044, calculation from nucleotide sequence) [Wasserman 1984]; monomer (1 * 39000, SDS-PAGE) [Wasserman 1984]; monomer (1 * 42000, SDS-PAGE) [Esaki 1986]; monomer (dadB enzyme and alr enzyme) [Yoshimura 1992]; homodimer (2 * 40000, SDS-PAGE) [Ju 2011]; homodimer (2 * 39075, calculated from amino acid sequence) [Ju 2011]
Molecular weight in Salmonella enterica subsp. enterica serovar Typhimurium: 39000 Da (1 * 39000, SDS-PAGE) [Wasserman 1984]; 39044 Da (1 * 39044, calculation from nucleotide sequence) [Wasserman 1984]; 50000 Da (gel filtration) [Wasserman 1984]; 42000 Da (1 * 42000, SDS-PAGE) [Esaki 1986]; 43000 Da (gel filtration) [Esaki 1986]; 39075 Da (2 * 39075, calculated from amino acid sequence) [Ju 2011]; 40000 Da (2 * 40000, SDS-PAGE) [Ju 2011]; 80000 Da (gel filtration) [Ju 2011]
pH optimum in Salmonella enterica subsp. enterica serovar Typhimurium: 8.5 [Esaki 1986]
pH stability in Salmonella enterica subsp. enterica serovar Typhimurium: 7.2 (80°C, stable) [Yoshimura 1992]
Thermal stability in Salmonella enterica subsp. enterica serovar Typhimurium: 70 °C (80 min, pH 7.2, stable) [Yoshimura 1992]
Stability in Salmonella enterica subsp. enterica serovar Typhimurium: stable in 30% ammonium sulfate. Irreversibly diminished activity by exposure to ammonium sulfate concentrations near or above 40%, where precipitation occurs [Wasserman 1984]; NaB3H4-reduced DadB holoenzyme is resistant to alpha-chymotrypsin and trypsin and is labile only towards subtilisin [Galaktos 1987]
Storage in Salmonella enterica subsp. enterica serovar Typhimurium: -70°C, 10% glycerol, more than 90% of the activity is retained after 2 years [Wasserman 1984]
Cloning in Salmonella enterica subsp. enterica serovar Typhimurium: two genes: dadA and dadB [Wasserman 1983]; dadB [Wasserman 1984]; expressed in Escherichia coli BL21(DE3) cells [Ju 2011]
Purification in Salmonella enterica subsp. enterica serovar Typhimurium: enzyme encoded by the dadB gene [Wasserman 1984]; alr gene encoded [Esaki 1986]
Names used in Salmonella enterica subsp. enterica serovar Typhimurium: DadB [Yoshimura 2008]; ALR [Ju 2011, Azam 2016]

Protein in Pseudomonas aeruginosa: studied in [Lacoste 1988, Ju 2011]; dadX (Q9HTQ2) [LeMagueres 2003, Priyadarshi 2009]; PAO1, two independent alanine racemases: DadX and Alr [Strych 2000]; alr (Q9HUN4) [Azam 2016]
Natural substrates and products in Pseudomonas aeruginosa: L-Ala -> D-Ala (enzyme is required for production of D-Ala, a necessary component of the bacterial cell wall) [Strych 2000]; L-alanine <=> D-alanine [Priyadarshi 2009, Azam 2016]
Substrates and products in Pseudomonas aeruginosa: L-Ala -> D-Ala [Lacoste 1988]; L-Ala <=> D-Ala [Strych 2000]; D-alanine <=> L-alanine [Ju 2011]; L-alanine <=> D-alanine [Ju 2011]
Cofactors in Pseudomonas aeruginosa: pyridoxal 5'-phosphate (each monomer is comprised of two domains, an eight-stranded alpha/beta barrel containing the pyridoxal 5'-phosphate cofactor and a second domain primarily composed of beta-strands. The cofactor adopts two partially occupied conformational states that resemble previously reported and external aldimine complexes) [LeMagueres 2003]; pyridoxal 5'-phosphate [Ju 2011]; pyridoxal 5'-phosphate (PLP, dependent on) [Azam 2016]
Inhibitors (-) in Pseudomonas aeruginosa: Vinylglycine [Lacoste 1988]; ((6R)-2-carboxy-8-oxo-7-[2-(thiophen-2-yl)acetamido]-5-thia-1-azabicyclo[4.2.0]oct-2-en-3-yl)methyl 3-chloro-D-alanyl-D-alaninate [Azam 2016]; (2S)-1-oxo-1-([(1R)-1-phosphonoethyl]amino)propan-2-yl L-methioninate [Azam 2016]; 3-halovinylglycine [Azam 2016]; alafosfalin (selective inhibitor of peptidoglycan biosynthesis in both Grampositive and Gram-negative bacteria) [Azam 2016]; beta-Chloro-D-alanine (90-95% inhibition) [Azam 2016]; beta-chloro-L-alanine [Azam 2016]; D-cycloserine (competitive inhibition, importance of N2-structural site in cyloserine for bioactivity) [Azam 2016]; glycine [Azam 2016]; L-Cycloserine (competitive inhibition, importance of N2-structural site in cyloserine for bioactivity) [Azam 2016]; L-leucyl-N-[(1R)-1-phosphonoethyl]-L-alaninamide [Azam 2016]; L-norvalyl-L-chlorovinylglycine [Azam 2016]; N2-substitution of carboxybenzyl-protected derivatives of DL-cycloserine proceed smoothly with the requisite alkyl halide in the presence of potassium tert-butoxide in dimethylformamide. The synthesised compounds are evaluated for their inhibitory activity against purified Alrs (Alr gene product). Structural modification at the N2 position result in reduced activity in the enzyme assay and underscore the importance of structural modification at N2-position of cycloserine. A compound with CH2CONHOCH3 substituent at (N)-2 position exhibits modest inhibitory activity against purified Alr enzyme from Escherichia coli, Ki is 0.47 mM. No inhibition by ((6R)-2-carboxy-8-oxo-7-[2-(thiophen-2-yl)acetamido]-5-thia-1-azabicyclo[4.2.0]oct-2-en-3-yl)methyl 3-chloro-D-alanyl-3-chloro-D-alaninate [Azam 2016]; O-carbamoyl-D-serine [Azam 2016]; [(1R)-1-amino-2-chloroethyl]phosphonic acid [Azam 2016]
Ki in Pseudomonas aeruginosa: 0.0138 mM for D-cycloserine (pH and temperature not specified in the publication) [Azam 2016]; 0.0138 mM for L-Cycloserine (pH and temperature not specified in the publication) [Azam 2016]
KM in Pseudomonas aeruginosa: 1.1 mM for L-Ala (23°C, enzyme Alr) [Strych 2000]; 1.1 mM for D-Ala (23°C, enzyme Alr) [Strych 2000]; 1.4 mM for L-Ala (23°C, enzyme DadX) [Strych 2000]; 1.4 mM for D-Ala (23°C, enzyme DadX) [Strych 2000]; 4.1 mM for L-alanine (in 50 mM potassium phosphate buffer pH 7.4, at 30°C) [Ju 2011]; 4.2 mM for D-alanine (in 50 mM potassium phosphate buffer pH 7.4, at 30°C) [Ju 2011]; 5.6 mM for D-alanine (in 50 mM potassium phosphate buffer pH 7.4, at 30°C) [Ju 2011]; 9.8 mM for L-alanine (in 50 mM potassium phosphate buffer pH 7.4, at 30°C) [Ju 2011]
Function in Pseudomonas aeruginosa: metabolism (important for peptidoglycan biosynthesis) [Priyadarshi 2009]; evolution (alanine racemase is a fold type III pyridoxal 5'-phosphate-dependent amino acid racemase enzyme. Pseudomonas aeruginosa has two isozymes, encoded by the Alr and the DadB genes) [Azam 2016]; metabolism (DadB expression is induced by L-alanine to a level much greater than that of Alr and is probably responsible for the catabolism of D-Ala. Alr is constitutively expressed and seems to provide the D-alanine necessary to maintain cell growth) [Azam 2016]; physiological function (D-alanine, produced by the action of alanine racemase on L-alanine, is important to both Gram-positive and Gram-negative bacteria, since it is required for the synthesis of the peptidoglycan in the cell wall) [Azam 2016]
Subunits in Pseudomonas aeruginosa: dimer (each monomer is comprised of two domains, an eight-stranded alpha/beta barrel containing the pyridoxal 5'-phosphate cofactor and a second domain primarily composed of beta-strands) [LeMagueres 2003]; homodimer (2 * 40000, SDS-PAGE) [Ju 2011]; homodimer (2 * 38337, calculated from amino acid sequence) [Ju 2011]; homodimer (2 * 39068, calculated from amino acid sequence) [Ju 2011]
Molecular weight in Pseudomonas aeruginosa: 38337 Da (2 * 38337, calculated from amino acid sequence) [Ju 2011]; 39068 Da (2 * 39068, calculated from amino acid sequence) [Ju 2011]; 40000 Da (2 * 40000, SDS-PAGE) [Ju 2011]; 80000 Da (gel filtration) [Ju 2011]
Crystal structure in Pseudomonas aeruginosa: sitting drops equilibrated versus 1.5 M (NH4)2SO4, 2% polyethylene glycol 400 and 0.1 M HEPES, pH 7.5, crystal strcuture at 1.45 A resolution [LeMagueres 2003]
Cloning in Pseudomonas aeruginosa: cloning of two independent alanine racemases in Escherichia coli: Alr and DadX [Strych 2000]; expressed in Escherichia coli BL21(DE3) cells [Ju 2011]
Purification in Pseudomonas aeruginosa: recombinant enzymes Alr and DadX [Strych 2000]
Application in Pseudomonas aeruginosa: medicine (the requirement for D-Ala as a necessary component of the bacterial cell wall makes the enzyme a logical target for the development of novel antibiotics) [Strych 2000]; drug development (Alr is a target for the development of antibacterial drugs) [Azam 2016]
Names used in Pseudomonas aeruginosa: ALR [Strych 2000, Ju 2011, Azam 2016]; DadX [Strych 2000, Ju 2011]; alanine racemase [Priyadarshi 2009]; AlaR [Priyadarshi 2009]

Protein in Aeromonas hydrophila subsp. hydrophila: alr-2 (A0KL98) [Wang 2017]; alr-2 (A0KL98) (strain ATCC 7966 / DSM 30187 / JCM 1027 / KCTC 2358 / NCIMB 9240, very similar to strain HBNUAh01) [Liu 2015]
Natural substrates and products in Aeromonas hydrophila subsp. hydrophila: L-alanine <=> D-alanine [Wang 2017, Liu 2015]
Substrates and products in Aeromonas hydrophila subsp. hydrophila: assay method optimization and validation, overview [Wang 2017]
Cofactors in Aeromonas hydrophila subsp. hydrophila: pyridoxal 5'-phosphate [Wang 2017]; pyridoxal 5'-phosphate (PLP, dependent on, no catalytic enzyme activity without, the apoenzyme activity is completely inhibited) [Liu 2015]
Metals and ions in Aeromonas hydrophila subsp. hydrophila: Cu2+ (enhances the catalytic activity up to 300%) [Liu 2015]; the enzyme activity is not sensitive to the metal chelating agent EDTA indicating that divalent cations are not required for enzyme activity [Liu 2015]
Inhibitors (-) in Aeromonas hydrophila subsp. hydrophila: 2-(9-acridinylamino)benzenepropanoic acid [Wang 2017]; anabellamide [Wang 2017]; D-cycloserine [Wang 2017]; hematoxylin [Wang 2017]; higenamine [Wang 2017]; homogentisic acid (competitive inhibition, has minimal cytotoxicity against mammalian cells. Homogentisic acid binds to the active site of the racemase) [Wang 2017]; hydroquinone (noncompetitive inhibition, has minimal cytotoxicity against mammalian cells. Hydroquinone binds near the active center of alanine racemase) [Wang 2017]; inhibitor screening of a library of 2100 compounds, and molecular docking study [Wang 2017]; patulin [Wang 2017]; propyl gallate [Wang 2017]; quercetin [Wang 2017]; [4-(5-butyl-5-methyl-2(5H)-furanylidene)dihydro-3,5-dioxo-2(3H)-furanylidene]acetic acid [Wang 2017]; Ca2+ (slightly inhibiting) [Liu 2015]; Co2+ (strongly inhibiting) [Liu 2015]; DTT (DTT at 1 mmol/l inhibits 67% of the enzyme activity compared with the control and DTT at 5 mmol/l results in complete inhibition of the enzyme activity) [Liu 2015]; hydroxylamine (via elimanting the cofactor pyridoxal-5'-phosphate from the enzyme) [Liu 2015]; Mg2+ (slightly inhibiting) [Liu 2015]; the enzyme activity is not sensitive to the metal chelating agent EDTA indicating that divalent cations are not required for enzyme activity [Liu 2015]; Na+ (slightly inhibiting) [Liu 2015]; Zn2+ (strongly inhibiting) [Liu 2015]
Ki in Aeromonas hydrophila subsp. hydrophila: 0.0517 mM for homogentisic acid (pH 11.0, 35°C, recombinant His-tagged enzyme) [Wang 2017]; 0.212 mM for hydroquinone (pH 11.0, 35°C, recombinant His-tagged enzyme) [Wang 2017]
IC50 in Aeromonas hydrophila subsp. hydrophila: 0.0054 mM for D-cycloserine (pH 11.0, 35°C, recombinant His-tagged enzyme) [Wang 2017]; 0.0066 mM for anabellamide (pH 11.0, 35°C, recombinant His-tagged enzyme) [Wang 2017]; 0.0086 mM for propyl gallate (pH 11.0, 35°C, recombinant His-tagged enzyme) [Wang 2017]; 0.0089 mM for [4-(5-butyl-5-methyl-2(5H)-furanylidene)dihydro-3,5-dioxo-2(3H)-furanylidene]acetic acid (pH 11.0, 35°C, recombinant His-tagged enzyme) [Wang 2017]; 0.0125 mM for homogentisic acid (pH 11.0, 35°C, recombinant His-tagged enzyme) [Wang 2017]; 0.0143 mM for higenamine (pH 11.0, 35°C, recombinant His-tagged enzyme) [Wang 2017]; 0.0147 mM for patulin (pH 11.0, 35°C, recombinant His-tagged enzyme) [Wang 2017]; 0.0155 mM for quercetin (pH 11.0, 35°C, recombinant His-tagged enzyme) [Wang 2017]; 0.0156 mM for hematoxylin (pH 11.0, 35°C, recombinant His-tagged enzyme) [Wang 2017]; 0.0177 mM for 2-(9-acridinylamino)benzenepropanoic acid (pH 11.0, 35°C, recombinant His-tagged enzyme) [Wang 2017]; 0.0185 mM for hydroquinone (pH 11.0, 35°C, recombinant His-tagged enzyme) [Wang 2017]
KM in Aeromonas hydrophila subsp. hydrophila: 15.36 mM for D-alanine (recombinant His-tagged wild-type enzyme, pH and temperature not specified in the publication) [Liu 2015]; 35.9 mM for L-alanine (recombinant His-tagged wild-type enzyme, pH and temperature not specified in the publication) [Liu 2015]
Function in Aeromonas hydrophila subsp. hydrophila: enzyme structure homology modeling using the crystal structure of Escherichia coli AlaR with PDB ID 2rjh [Wang 2017]; physiological function (the enzyme catalyzes the interconversion of L-alanine to D-alanine. D-Alanine is an essential building block of the cell wall of both gram-positive and gram-negative bacteria) [Wang 2017]
Subunits in Aeromonas hydrophila subsp. hydrophila: homodimer [Wang 2017]; x * 40390, sequence calculation, x * 43000, recombinant His-tagged enzyme, SDS-PAGE [Liu 2015]
pH optimum in Aeromonas hydrophila subsp. hydrophila: 11 [Wang 2017]
Temperature optimum in Aeromonas hydrophila subsp. hydrophila: 35 °C [Wang 2017]
pH stability in Aeromonas hydrophila subsp. hydrophila: 8-11 (purified recombinant enzyme, stable at, over 80% activity remaining) [Liu 2015]
Thermal stability in Aeromonas hydrophila subsp. hydrophila: 50 °C (purified recombinant enzyme, stable up to, over 90% activity remaining) [Liu 2015]; 60 °C (purified recombinant enzyme, inactivation) [Liu 2015]
Cloning in Aeromonas hydrophila subsp. hydrophila: gene alr-2, recombinant expression of His-tagged enzyme in Escherichia coli strain BL21(DE3) [Wang 2017]; gene alr-2, sequence comparisons, the gene encodes a functional enzyme that can complement the alanine racemase deficiency of Escherichia coli strain MB2795, recombinant expression of C-terminally His-tagged enzyme in Escherichia coli strain BL21(DE3) [Liu 2015]
Purification in Aeromonas hydrophila subsp. hydrophila: recombinant His-tagged enzyme from Escherichia coli strain BL21(DE3) by nickel affinity chromatography, dialysis, and ultrafiltration [Wang 2017]; recombinant C-terminally His-tagged enzyme from Escherichia coli strain BL21(DE3) by nickel affinity chromatography [Liu 2015]
Names used in Aeromonas hydrophila subsp. hydrophila: alr-2 [Wang 2017, Liu 2015]; alr-2 (gen ename) [Wang 2017]

Protein in Bacillus anthracis: Q81VF6 [Au 2008, Chesnokova 2009, Counago 2009]; studied in [Kanodia 2009]
Natural substrates and products in Bacillus anthracis: L-alanine <=> D-alanine (product: enzyme provides D-Ala as a required compound for the synthesis of the peptidoglycan layer of the bacterial cell wall, Tolypocladium niveum requires alanine racemase for cyclosporin biosynthesis) [Au 2008]; L-alanine <=> D-alanine [Chesnokova 2009, Kanodia 2009]
Substrates and products in Bacillus anthracis: L-leucine <=> D-leucine (activity is 20% compared with L-alanine, other amino acids are not racemized) [Kanodia 2009]; L-alanine <=> D-alanine [Counago 2009]
Cofactors in Bacillus anthracis: pyridoxal 5'-phosphate (C-terminal region of 1 subdomain: Arg138 donates a hydrogen bond to the phenolic O atom of PLP, Arg224 donates a hydrogen bond to the pyridinyl N atom of PLP, Lys41 forms an aldimine linkage with the PLP, eliminating water to form the Schiff base, C-terminal atoms of second subunit Ser209, Gly226 and Ile227 stabilize the PLP phosphate with the help of Ser209 O(gamma), Tyr45 O(eta) and Tyr359 O(eta)) [Au 2008]; pyridoxal 5'-phosphate [Chesnokova 2009]; pyridoxal 5'-phosphate (PLP is inherently bound to the enzyme, removal of PLP inactivates the enzyme, adding PLP restores the activity, addition of 10 microM PLP to native enzyme slightly enhances activity) [Kanodia 2009]
Inhibitors (-) in Bacillus anthracis: (R)-1-aminoethylphosphonic acid (in combination with pyridoxal 5'-phosphate) [Au 2008]; hydroxylamine (non-competitive inhibition kinetics) [Kanodia 2009]; propionate (propionate influences both Km (affinity for substrate) and Vmax (enzyme catalysis)) [Kanodia 2009]
Ki in Bacillus anthracis: 0.16 mM for hydroxylamine [Kanodia 2009]; 30 mM for propionate [Kanodia 2009]
KM in Bacillus anthracis: 3 mM for L-alanine [Kanodia 2009]; 2.8 mM for L-alanine [Counago 2009]
kcat in Bacillus anthracis: 22 s-1 for L-alanine [Kanodia 2009]
kcat/KM in Bacillus anthracis: 7.33 mM-1 s-1 for L-alanine [Kanodia 2009]
Specific activity in Bacillus anthracis: 295 µmol/min/mg (at 37°C) [Kanodia 2009]; Vmax of racemization of L- to D-alanine is 101 micromol/min/mg [Counago 2009]
Function in Bacillus anthracis: metabolism (plays a role in spore germination and cell wall biosynthesis) [Kanodia 2009]
Localisation in Bacillus anthracis: exosporium [Au 2008]
Source tissue in Bacillus anthracis: spore [Chesnokova 2009, Kanodia 2009, Counago 2009]
Variants in Bacillus anthracis: deltaalr (mutant with knocked out alanine racemase gene alr (2 alanine racemase-genes have been found in Bacillus anthracis jet)) [Chesnokova 2009]; D48A (no effect on the enzyme activity) [Kanodia 2009]; K41A (completely inactive) [Kanodia 2009]; Y270A (impaired enzyme activity) [Kanodia 2009]
Subunits in Bacillus anthracis: dimer (crystallography) [Au 2008]; monomer (gel filtration) [Kanodia 2009]; dimer (2 * 43700, dynamic light scattering (DLS)) [Counago 2009]
Molecular weight in Bacillus anthracis: 43810 Da (mass-spectrometry) [Au 2008]; 43660 Da (immunoblotting) [Chesnokova 2009]; 45000 Da (SDS-PAGE) [Kanodia 2009]; 43700 Da (2 * 43700, dynamic light scattering (DLS)) [Counago 2009]; 93000 Da (dynamic light scattering (DLS)) [Counago 2009]
pH optimum in Bacillus anthracis: 8.5 [Kanodia 2009]
pH range in Bacillus anthracis: 7.5-9 [Kanodia 2009]
Temperature optimum in Bacillus anthracis: 37 °C [Kanodia 2009]
Temperature range in Bacillus anthracis: 25-45 °C [Kanodia 2009]
Thermal stability in Bacillus anthracis: 25-85 °C (between 60 and 70°C 50% of the enzyme activity is lost, at 85°C 50% of the protein molecules are denatured, the residual activity is 4%) [Kanodia 2009]
Crystal structure in Bacillus anthracis: enzyme is subjected to a reductive-methylation procedure [Au 2008]; using the vapor diffusion method with sitting drops [Counago 2009]
Cloning in Bacillus anthracis: amplified by PCR, cloned and overexpressed with pOPINB in Escherichia coli Rosetta pLysS cells, His-tagged product [Au 2008]; analyzation of alanine racemase-transcripts (RT-PCR) during growth and sporulation of wild-type shows low transcription level during early and higher during late sporulation states, analyzed expression level (immunoblotting) shows only alanine racemase during late sporulating states, growth rate of alr-gene knockout mutant and wild-type are identical, mutant only produces half as many spores as wild-type, mutant and wild-type show same resistance against heat, lysozyme and organic solvents, germination takes place in mutant at lower levels of L-alanine (a suggested germination activator) than in wild-type (D-alanine ist suggested to inhibit germination when unfavourable growth conditions), conversion of phase-bright spores to phase-dark germinating cells takes already place within mother cells of the alr mutant (phase dark to phase light), not in wild-type cells resulting in non-resistant mutant-germinants and resistant wild-type-spores respectively [Chesnokova 2009]; expressed as recombinant monomeric protein in Escherichia coli [Kanodia 2009]; subcloned in a D-alanine auxotrophic Escherichia coli strain MB2795 and in Escherichia coli BL21(DE3) [Counago 2009]
Application in Bacillus anthracis: pharmacology (potential candidate for the development of a recombinant vaccine) [Kanodia 2009]
Names used in Bacillus anthracis: BA0252 [Au 2008]; BAS0238 [Chesnokova 2009]; alanine racemase [Kanodia 2009, Counago 2009]; ALR [Kanodia 2009]; AlrBax [Counago 2009]; dal1 (gene name of AlrBax) [Counago 2009]

References:
[Walsh 1989] Walsh, C.T. Enzymes in the D-alanine branch of bacterial cell wall peptidoglycan assembly (1989), J. Biol. Chem., 264, 2393-2396.
[Wasserman 1983] Wasserman, S.A.; Walsh, C.T.; Botstein, D. Two alanine racemase genes in Salmonella typhimurium that differ in structure and function (1983), J. Bacteriol., 153, 1439-1450.
[Wasserman 1984] Wasserman, S.A.; Daub, E.; Grisafi, P.; Botstein, D.; Walsh, C.T. Catabolic alanine racemase from Salmonella typhimurium: DNA sequence, enzyme purification, and characterization (1984), Biochemistry, 23, 5182-5187.
[Esaki 1986] Esaki, N.; Walsh, C.T. Biosynthetic alanine racemase of Salmonella typhimurium: purification and characterization of the enzyme encoded by the alr gene (1986), Biochemistry, 25, 3261-3267.
[Tanizawa 1988] Tanizawa, K.; Ohshima, A.; Scheidegger, A.; Inagaki, K.; Tanaka, H.; Soda, K. Thermostable alanine racemase from Bacillus stearothermophilus: DNA and protein sequence determination and secondary structure prediction (1988), Biochemistry, 27, 1311-1316.
[Faraci 1988] Faraci, W.S.; Walsh, C.T. Racemization of alanine by the alanine racemase from Salmonella typhimurium and Bacillus stearothermophilus: energetic reaction profiles (1988), Biochemistry, 27, 3267-3276.
[Lacoste 1988] Lacoste, A.M.; Darriet, M.; Neuzil, E.; Le Goffic, F. Inhibition of alanine racemase by vinylglycine and its phosphonic analogue: a 1H nuclear magnetic resonance spectroscopy study (1988), Biochem. Soc. Trans., 16, 606-608.
[Faraci 1989] Faraci, W.S.; Walsh, C.T. Mechanism of inactivation of alanine racemase by beta,beta,beta-trifluoroalanine (1989), Biochemistry, 28, 431-437.
[Yoshimura 1992] Yoshimura, T.; Esaki, N.; Soda, K. Structure and function of alanine racemase (1992), Bull. Inst. Chem. Res. Kyoto Univ., 70, 378-384.
[Galaktos 1987] Galaktos, N.G.; Walsh, C.T. Specific proteolysis of native alanine racemases from Salmonella typhimurium: identification of the cleavage site and characterization of the clipped two-domain proteins (1987), Biochemistry, 26, 8475-8480.
[LeMagueres 2003] LeMagueres, P.; Im, H.; Dvorak, A.; Strych, U.; Benedik, M.; Krause, K.L. Crystal structure at 1.45 A resolution of alanine racemase from a pathogenic bacterium, Pseudomonas aeruginosa, contains both internal and external aldimine forms (2003), Biochemistry, 42, 14752-14761.
[Strych 2000] Strych, U.; Huang, H.C.; Krause, K.L.; Benedik, M.J. Characterization of the alanine racemases from Pseudomonas aeruginosa PAO1 (2000), Curr. Microbiol., 41, 290-294.
[Noda 2004a] Noda, M.; Kawahara, Y.; Ichikawa, A.; Matoba, Y.; Matsuo, H.; Lee, D.G.; Kumagai, T.; Sugiyama, M. Self-protection mechanism in D-cycloserine-producing Streptomyces lavendulae. Gene cloning, characterization, and kinetics of its alanine racemase and D-alanyl-D-alanine ligase, which are target enzymes of D-cycloserine (2004), J. Biol. Chem., 279, 46143-46152.
[Ju 2005a] Ju, J.; Misono, H.; Ohnishi, K. Directed evolution of bacterial alanine racemases with higher expression level (2005), J. Biosci. Bioeng., 100, 246-254.
[Au 2008] Au, K.; Ren, J.; Walter, T.S.; Harlos, K.; Nettleship, J.E.; Owens, R.J.; Stuart, D.I.; Esnouf, R.M. Structures of an alanine racemase from Bacillus anthracis (BA0252) in the presence and absence of (R)-1-aminoethylphosphonic acid (L-Ala-P) (2008), Acta Crystallogr. Sect. F, F64, 327-333.
[Yoshimura 2008] Yoshimura, T.; Goto, M. D-amino acids in the brain: structure and function of pyridoxal phosphate-dependent amino acid racemases (2008), FEBS J., 275, 3527-3537.
[Chesnokova 2009] Chesnokova, O.N.; McPherson, S.A.; Steichen, C.T.; Turnbough, C.L. The spore-specific alanine racemase of Bacillus anthracis and its role in suppressing germination during spore development (2009), J. Bacteriol., 191, 1303-1310.
[Wu 2008] Wu, D.; Hu, T.; Zhang, L.; Chen, J.; Du, J.; Ding, J.; Jiang, H.; Shen, X. Residues Asp164 and Glu165 at the substrate entryway function potently in substrate orientation of alanine racemase from Escherichia coli: Enzymatic characterization with crystal structure analysis (2008), Protein Sci., 17, 1066-1076.
[Jamindar 2010] Jamindar, D.; Gutheil, W.G. A liquid chromatography-tandem mass spectrometry assay for Marfeys derivatives of L-Ala, D-Ala, and D-Ala-D-Ala: application to the in vivo confirmation of alanine racemase as the target of cycloserine in Escherichia coli (2010), Anal. Biochem., 396, 1-7.
[Priyadarshi 2009] Priyadarshi, A.; Lee, E.H.; Sung, M.W.; Nam, K.H.; Lee, W.H.; Kim, E.E.; Hwang, K.Y. Structural insights into the alanine racemase from Enterococcus faecalis (2009), Biochim. Biophys. Acta, 1794, 1030-1040.
[Kanodia 2009] Kanodia, S.; Agarwal, S.; Singh, P.; Agarwal, S.; Singh, P.; Bhatnagar, R. Biochemical characterization of alanine racemase -a spore protein produced by Bacillus anthracis (2009), BMB Rep., 42, 47-52.
[Counago 2009] Counago, R.M.; Davlieva, M.; Strych, U.; Hill, R.E.; Krause, K.L. Biochemical and structural characterization of alanine racemase from Bacillus anthracis (Ames) (2009), BMC Struct. Biol., 9, 53.
[Ju 2011] Ju, J.; Xu, S.; Furukawa, Y.; Zhang, Y.; Misono, H.; Minamino, T.; Namba, K.; Zhao, B.; Ohnishi, K. Correlation between catalytic activity and monomer-dimer equilibrium of bacterial alanine racemases (2011), J. Biochem., 149, 83-89.
[Wang 2017] Wang, Y.; Yang, C.; Xue, W.; Zhang, T.; Liu, X.; Ju, J.; Zhao, B.; Liu, D. Selection and characterization of alanine racemase inhibitors against Aeromonas hydrophila (2017), BMC Microbiol., 17, 122-138 .
[Azam 2016] Azam, M.A.; Jayaram, U. Inhibitors of alanine racemase enzyme a review (2016), J. Enzyme Inhib. Med. Chem., 31, 517-526 .
[Liu 2015] Liu, D.; Liu, X.; Zhang, L.; Jiao, H.; Ju, J.; Zhao, B. Biochemical characteristics of an alanine racemase from Aeromonas hydrophila HBNUAh01 (2015), Microbiology, 84, 202-209 .
[Ferla 2017] Ferla, M.P.; Brewster, J.L.; Hall, K.R.; Evans, G.B.; Patrick, W.M. Primordial-like enzymes from bacteria with reduced genomes (2017), Mol. Microbiol., 105, 508-524 .